Subunit: SIL1
Organism: Homo sapiens

Complexes listed under this subunit:
SIL1 x2 [PDB; PDB:6ley, PDB:6lbn]
HT_SC_Cluster380: FURIN, PCSK2, PCSK1, PCSK6, PCSK7, PCSK4, PCSK5, SIL1 [Compleat]